Caption: Scheme of limonoid metabolic pathway arising from nomilin. On every compound a color scale indicates relative amounts in juices of each variety studied. Sample ID followed the same order as in Table .
Paper: Non-targeted metabolite profiling of citrus juices as a tool for variety discrimination and metabolite flow analysis. Vicent Arbona, et al. BMC Plant Biol. 2015;15:38. PMC4329192, F4
Pathway figure: Scheme of limonoid metabolic pathway arising from nomilin
